hypothetical protein (PA1367)

Organism: Pseudomonas aeruginosa PAO1
Location: Cytoplasmic
General function: biosynthetic process
Specific function: catalytic activity